Pokhilko2013 - TOC1 signalling in Arabidopsis circadian clock (BioModels BIOMD0000000445)

Organism: Arabidopsis thaliana
Publication: PMID 23506153
Annotated as: GO:0042752

Pokhilko2013 - TOC1 signalling in Arabidopsis circadian clock
In this model, Pokhilko et al. has incorporated the negative transcriptional regulations of the core clock genes by TOC1 and the up-regulation of TOC1 expression by ABA signalling, to their previous model BIOMD0000000412
This model is described in the article:
Modelling the widespread effects of TOC1 signalling on the plant circadian clock and its outputs.
Pokhilko A, Mas P, Millar AJ.
BMC Syst Biol 2013; 7: 23
Abstract:
BACKGROUND: 24-hour biological clocks are intimately connected to the cellular signalling network, which complicates the analysis of clock mechanisms. The transcriptional regulator TOC1 (TIMING OF CAB EXPRESSION 1) is a founding component of the gene circuit in the plant circadian clock. Recent results show that TOC1 suppresses transcription of multiple target genes within the clock circuit, far beyond its previously-described regulation of the morning transcription factors LHY (LATE ELONGATED HYPOCOTYL) and CCA1 (CIRCADIAN CLOCK ASSOCIATED 1). It is unclear how this pervasive effect of TOC1 affects the dynamics of the clock and its outputs. TOC1 also appears to function in a nested feedback loop that includes signalling by the plant hormone Abscisic Acid (ABA), which is upregulated by abiotic stresses, such as drought. ABA treatments both alter TOC1 levels and affect the clock's timing behaviour. Conversely, the clock rhythmically modulates physiological processes induced by ABA, such as the closing of stomata in the leaf epidermis. In order to understand the dynamics of the clock and its outputs under changing environmental conditions, the reciprocal interactions between the clock and other signalling pathways must be integrated. RESULTS: We extended the mathematical model of the plant clock gene circuit by incorporating the repression of multiple clock genes by TOC1, observed experimentally. The revised model more accurately matches the data on the clock's molecular profiles and timing behaviour, explaining the clock's responses in TOC1 over-expression and toc1 mutant plants. A simplified representation of ABA signalling allowed us to investigate the interactions of ABA and circadian pathways. Increased ABA levels lengthen the free-running period of the clock, consistent with the experimental data. Adding stomatal closure to the model, as a key ABA- and clock-regulated downstream process allowed to describe TOC1 effects on the rhythmic gating of stomatal closure. CONCLUSIONS: The integrated model of the circadian clock circuit and ABA-regulated environmental sensing allowed us to explain multiple experimental observations on the timing and stomatal responses to genetic and environmental perturbations. These results crystallise a new role of TOC1 as an environmental sensor, which both affects the pace of the central oscillator and modulates the kinetics of downstream processes.

Compartments: default (size 1) BTO:0000316; def (size 1) GO:0005623; No Name (size 1)

Species
- cABAR_m: symbol species_1; in default; initial 1; UniProt Q9FNB0 CHLH; CHEBI:33699
- cPP2C: symbol species_2; in default; initial 1; UniProt Q9CAJ0 HAB1
- cSnRK2: symbol species_3; in default; initial 1; UniProt Q940H6 SRK2E
- cs: symbol species_4; in default; initial 1
- cCOP1c: in def; initial 0.3269; UniProt P43254 COP1; GO:0005737
- cCOP1d: in def; initial 0.2566; UniProt P43254 COP1; GO:0005634
- cCOP1n: in def; initial 0.65; UniProt P43254 COP1; GO:0005634
- cE3: in def; initial 0.1503; UniProt O82804 ELF3
- cE3_m: in def; initial 0.2991; UniProt O82804 ELF3; CHEBI:33699
- cE3n: in def; initial 0.0286; UniProt O82804 ELF3; GO:0005634
- cE4: in def; initial 0.207; UniProt O04211 ELF4
- cE4_m: in def; initial 0.1012; UniProt O04211 ELF4; CHEBI:33699
- cEC: in def; initial 0.0709; UniProt O82804 ELF3; UniProt O04211 ELF4; UniProt F4J959
- cEG: in def; initial 0.0041; UniProt Q9SQI2 GI; UniProt O82804 ELF3
- cG: in def; initial 0.0196; UniProt Q9SQI2 GI
- cG_m: in def; initial 0.1017; UniProt Q9SQI2 GI; CHEBI:33699
- cL: in def; initial 0.506; UniProt Q6R0H1 LHY; UniProt P92973 CCA1
- cLUX: in def; initial 0.576; UniProt F4J959
- cLUX_m: in def; initial 0.1012; UniProt F4J959; CHEBI:33699
- cL_m: in def; initial 1.0151; UniProt P92973 CCA1; UniProt Q6R0H1 LHY; CHEBI:33699
- cLm: in def; initial 0.0788; UniProt Q6R0H1 LHY; UniProt P92973 CCA1
- cNI: in def; initial 0.0697; UniProt Q6LA42 APRR5
- cNI_m: in def; initial 0.0731; UniProt Q9LVG4 APRR3; CHEBI:33699
- cP: in def; initial 0.956; GO:0003575
- cP7: in def; initial 0.1167; UniProt Q93WK5 APRR7
- cP7_m: in def; initial 0.4016; UniProt Q93WK5 APRR7; CHEBI:33699
- cP9: in def; initial 0.0238; UniProt Q8L500 APRR9
- cP9_m: in def; initial 0.0658; UniProt Q8L500 APRR9; CHEBI:33699
- cT: in def; initial 0.0435; UniProt Q9LKL2 APRR1
- cT_m: in def; initial 0.0977; UniProt Q9LKL2 APRR1; CHEBI:33699
- cZG: in def; initial 0.0755; UniProt Q9SQI2 GI; UniProt Q94BT6 ADO1
- cZTL: in def; initial 0.2505; UniProt Q94BT6 ADO1

Reactions
1. cL_m_trscr: (nothing) => cL_m
   modifiers: cP, cP9, cP7, cNI, cT
   rate = def * function_4_cL_m_trscr(L, a, cNI, cP, cP7, cP9, cT, g1, n1, q1)
   GO:0009299
2. cL_m_degr: cL_m => (nothing)
   modifier: cL_m
   rate = def * function_4_cL_m_degr(L, cL_m, m1, m2)
   GO:0006402
3. cL_trsl: (nothing) => cL
   modifiers: cL_m
   rate = def * function_4_cL_trsl(L, cL_m, p1, p2)
   GO:0006412
4. cL_degr: cL => (nothing)
   modifier: cL
   rate = def * function_4_cL_degr(c, cL, def, g3, m3, p3)
   GO:0030163
5. cL_modif: (nothing) => cLm
   modifiers: cL
   rate = def * function_4_cL_modif(c, cL, def, g3, p3)
6. cLm_degr: cLm => (nothing)
   modifier: cLm
   rate = def * function_4_cLm_degr(cLm, def, m4)
   GO:0030163
7. cP_trsl: (nothing) => cP
   modifier: cP
   rate = def * function_4_cP_trsl(L, cP, p7)
   GO:0006412
8. cP_degr: cP => (nothing)
   modifier: cP
   rate = def * function_4_cP_degr(L, cP, m11)
   GO:0030163
9. cP9_m_trscr: (nothing) => cP9_m
   modifiers: cP, cL, cEC, cT
   rate = def * function_4_cP9_m_trscr_1(L, cEC, cL, cP, cT, e, g8, g9, n4, n7, parameter_2, parameter_7, q3)
   GO:0009299
10. cP9_m_degr: cP9_m => (nothing)
   modifier: cP9_m
   rate = def * function_4_cP9_m_degr(cP9_m, def, m12)
   GO:0006402
11. cP9_trsl: (nothing) => cP9
   modifiers: cP9_m
   rate = def * function_4_cP9_trsl(cP9_m, def, p8)
   GO:0006412
12. cP9_degr: cP9 => (nothing)
   modifier: cP9
   rate = def * function_4_cP9_degr(L, cP9, m13, m22)
   GO:0030163
13. cP7_m_trscr: (nothing) => cP7_m
   modifiers: cLm, cL, cP9, cT
   rate = def * function_4_cP7_m_trscr_1(cL, cLm, cP9, cT, def, e, f, g10, g11, n8, n9, parameter_6, parameter_7)
   GO:0009299
14. cP7_m_degr: cP7_m => (nothing)
   modifier: cP7_m
   rate = def * function_4_cP7_m_degr(cP7_m, def, m14)
   GO:0006402
15. cP7_trsl: (nothing) => cP7
   modifiers: cP7_m
   rate = def * function_4_cP7_trsl(cP7_m, def, p9)
   GO:0006412
16. cP7_degr: cP7 => (nothing)
   modifier: cP7
   rate = def * function_4_cP7_degr(L, cP7, m15, m23)
   GO:0030163
17. cNI_m_trscr: (nothing) => cNI_m
   modifiers: cT, cLm, cP7
   rate = def * function_4_cNI_m_trscr_1(b, cLm, cP7, cT, def, e, g12, g13, n10, n11, parameter_12, parameter_7)
   GO:0009299
18. cNI_m_degr: cNI_m => (nothing)
   modifier: cNI_m
   rate = def * function_4_cNI_m_degr(cNI_m, def, m16)
   GO:0006402
19. cNI_trsl: (nothing) => cNI
   modifiers: cNI_m
   rate = def * function_4_cNI_trsl(cNI_m, def, p10)
   GO:0006412
20. cNI_degr: cNI => (nothing)
   modifier: cNI
   rate = def * function_4_cNI_degr(L, cNI, m17, m24)
   GO:0030163
21. cT_m_trscr: (nothing) => cT_m
   modifiers: cL, cSnRK2, cEC
   rate = def * function_4_cT_m_trscr(cEC, cL, def, e, g4, g5, n2, parameter_11, parameter_14, species_3)
   GO:0009299
22. cT_m_degr: cT_m => (nothing)
   modifier: cT_m
   rate = def * function_4_cT_m_degr(cT_m, def, m5)
   GO:0006402
23. cT_trsl: (nothing) => cT
   modifiers: cT_m
   rate = def * function_4_cT_trsl(cT_m, def, p4)
   GO:0006412
24. cT_degr: cT => (nothing)
   modifiers: cZTL, cZG, cT
   rate = def * function_4_cT_degr(L, cT, cZG, cZTL, m6, m7, m8, p5)
   GO:0030163
25. cE4_m_trscr: (nothing) => cE4_m
   modifiers: cT, cEC, cL
   rate = def * function_4_cE4_m_trscr_1(cEC, cL, cT, def, e, g6, parameter_4, parameter_5, parameter_7, parameter_8)
   GO:0009299
26. cE4_m_degr: cE4_m => (nothing)
   modifier: cE4_m
   rate = def * function_4_cE4_m_degr(cE4_m, def, m34)
   GO:0006402
27. cE4_trsl: (nothing) => cE4
   modifiers: cE4_m
   rate = def * function_4_cE4_trsl(cE4_m, def, p23)
   GO:0006412
28. cE4_degr: cE4 => (nothing)
   modifiers: cE3n, cLUX, cCOP1d, cCOP1n, cE4
   rate = def * function_4_cE4_degr(cCOP1d, cCOP1n, cE3n, cE4, cLUX, def, m10, m35, m9, p21, p25, p26)
   GO:0030163
29. cE3_m_trscr: (nothing) => cE3_m
   modifiers: cL
   rate = def * function_4_cE3_m_trscr(cL, def, e, g16, n3)
   GO:0009299
30. cE3_m_degr: cE3_m => (nothing)
   modifier: cE3_m
   rate = def * function_4_cE3_m_degr(cE3_m, def, m26)
   GO:0006402
31. cE3_trsl: (nothing) => cE3
   modifiers: cE3_m
   rate = def * function_4_cE3_trsl(cE3_m, def, p16)
   GO:0006412
32. cE3_degr: cE3 => (nothing)
   modifiers: cCOP1c, cE3
   rate = def * function_4_cE3_degr(cCOP1c, cE3, def, m9)
   GO:0030163
33. cE3n_import: cE3 => cE3n
   modifiers: cE3, cE3n
   rate = def * function_4_cE3n_import(cE3, cE3n, def, p19, p20)
   GO:0015031
34. cE3n_degr: cE3n => (nothing)
   modifiers: cCOP1n, cCOP1d, cE4, cLUX, cG, cE3n
   rate = def * function_4_cE3n_degr(cCOP1d, cCOP1n, cE3n, cE4, cG, cLUX, def, m10, m19, m9, p17, p21, p25, p26, p28, p29)
   GO:0030163
35. cLUX_m_trscr: (nothing) => cLUX_m
   modifiers: cT, cEC, cL
   rate = def * function_4_cLUX_m_trscr(cEC, cL, cT, def, e, g2, g6, n13, parameter_3, parameter_7)
   GO:0009299
36. cLUX_m_degr: cLUX_m => (nothing)
   modifier: cLUX_m
   rate = def * function_4_cLUX_m_degr(cLUX_m, def, m34)
   GO:0006402
37. cLUX_trsl: (nothing) => cLUX
   modifiers: cLUX_m
   rate = def * function_4_cLUX_trsl(cLUX_m, def, p27)
   GO:0006412
38. cLUX_degr: cLUX => (nothing)
   modifiers: cE4, cE3n, cCOP1d, cCOP1n, cLUX
   rate = def * function_4_cLUX_degr_1(cCOP1d, cCOP1n, cE3n, cE4, cLUX, def, m10, m36, m9, p21, p25, p26)
   GO:0030163
39. cCOP1c_trsl: (nothing) => cCOP1c
   rate = def * function_4_cCOP1c_trsl(def, n5)
   GO:0006412
40. cCOP1c_degr: cCOP1c => (nothing)
   modifier: cCOP1c
   rate = def * function_4_cCOP1c_degr(L, cCOP1c, m27, p15)
   GO:0030163
41. cCOP1n_import: cCOP1c => cCOP1n
   modifier: cCOP1c
   rate = def * function_4_cCOP1n_import(cCOP1c, def, p6)
   GO:0015031
42. cCOP1n_degr: cCOP1n => (nothing)
   modifier: cCOP1n
   rate = def * function_4_cCOP1n_degr(L, cCOP1n, m27, p15)
   GO:0030163
43. cCOP1d_activ: cCOP1n => cCOP1d
   modifiers: cP, cCOP1n
   rate = def * function_4_cCOP1d_activ(L, cCOP1n, cP, n14, n6)
44. cCOP1d_degr: cCOP1d => (nothing)
   modifier: cCOP1d
   rate = def * function_4_cCOP1d_degr(L, cCOP1d, m31, m33)
   GO:0030163
45. cG_m_trscr: (nothing) => cG_m
   modifiers: cT, cP, cEC, cL
   rate = def * function_4_cG_m_trscr_1(L, cEC, cL, cP, cT, e, g14, g15, n12, parameter_1, parameter_7, q2)
   GO:0009299
46. cG_m_degr: cG_m => (nothing)
   modifier: cG_m
   rate = def * function_4_cG_m_degr(cG_m, def, m18)
   GO:0006402
47. cG_trsl: (nothing) => cG
   modifiers: cG_m
   rate = def * function_4_cG_trsl(cG_m, def, p11)
   GO:0006412
48. cG_degr: cG => (nothing)
   modifiers: cE3n, cG
   rate = def * function_4_cG_degr_1(cE3n, cG, def, m19, p17, p28, p29)
   GO:0030163
49. cG_cZTL_assoc: cG + cZTL <=> cZG
   modifiers: cG, cZG, cZTL
   rate = def * function_4_cG_cZTL_assoc(L, cG, cZG, cZTL, p12, p13)
   GO:0006461
50. cZTL_trsl: (nothing) => cZTL
   rate = def * function_4_cZTL_trsl(def, p14)
   GO:0006412
51. cZTL_degr: cZTL => (nothing)
   modifier: cZTL
   rate = def * function_4_cZTL_degr(cZTL, def, m20)
   GO:0030163
52. cZG_degr: cZG => (nothing)
   modifier: cZG
   rate = def * function_4_cZG_degr(cZG, def, m21)
   GO:0030163
53. cG_cE3_assoc: cE3 + cG => cEG
   modifiers: cE3, cG
   rate = def * function_4_cG_cE3_assoc(cE3, cG, def, p17)
   GO:0006461
54. cEG_degr: cEG => (nothing)
   modifiers: cCOP1c, cE3n, cG, cCOP1n, cCOP1d, cEG
   rate = def * function_4_cEG_degr_1(cCOP1c, cCOP1d, cCOP1n, cE3n, cEG, cG, def, m10, m19, m9, p17, p18, p28, p29, parameter_26)
   GO:0030163
55. cEC_form: (nothing) => cEC
   modifiers: cLUX, cE4, cE3n, cCOP1d, cCOP1n
   rate = def * function_4_cEC_form(cCOP1d, cCOP1n, cE3n, cE4, cLUX, def, m10, m9, p21, p25, p26)
   GO:0006461
56. cEC_degr: cEC => (nothing)
   modifiers: cCOP1n, cCOP1d, cG, cE3n, cEG, cEC
   rate = def * function_4_cEC_degr(L, cCOP1d, cCOP1n, cE3n, cEC, cEG, cG, d, g7, m10, m19, m32, m9, p17, p18, p24, p28, p29, parameter_26)
   GO:0030163
57. cABAR_m_trscr: (nothing) => cABAR_m
   modifiers: cT, cL
   rate = default * function_4_cABAR_m_trscr_1(cL, cT, def, e, parameter_13, parameter_17, parameter_24, parameter_7)
   GO:0009299
58. cABAR_m_degr: cABAR_m => (nothing)
   modifier: cABAR_m
   rate = default * function_4_cABAR_m_degr(def, m37, species_1)
   GO:0006402
59. cPP2C_act: (nothing) => cPP2C
   modifiers: cABAR_m
   rate = default * function_4_cPP2C_act_1(def, parameter_16, parameter_18, parameter_28, parameter_29, parameter_9, species_1)
   GO:0031401
60. cPP2C_degr: cPP2C => (nothing)
   modifier: cPP2C
   rate = default * function_4_cPP2C_degr_1(def, parameter_20, species_2)
   GO:0030163
61. cSnRK2_degr: cSnRK2 => (nothing)
   modifiers: cPP2C, cSnRK2
   rate = default * function_4_cSnRK2_degr(def, m30, species_2, species_3)
   GO:0030163
62. cSnRK2_act: (nothing) => cSnRK2
   rate = default * function_4_cSnRK2_act_1(def, parameter_27)
   GO:0031401
63. cs_act: (nothing) => cs
   modifiers: cs, cSnRK2
   rate = default * function_4_cs_act_1(L, def, parameter_10, parameter_15, parameter_21, parameter_25, species_3, species_4)
   GO:0031401
64. cs_degr: cs => (nothing)
   modifier: cs
   rate = default * function_4_cs_degr_1(def, m29, species_4)
   GO:0030163

Rules and equations
- L = lightOffset + 0.5 * lightAmplitude * (1 + tanh(cyclePeriod * ((time + phase) / cyclePeriod - floor(floor(time + phase) / cyclePeriod)) / twilightPeriod)) - 0.5 * lightAmplitude * (1 + tanh((cyclePeriod * ((time + phase) / cyclePeriod - floor(floor(time + phase) / cyclePeriod)) - photoPeriod) / twilightPeriod)) + 0.5 * lightAmplitude * (1 + tanh((cyclePeriod * ((time + phase) / cyclePeriod - floor(floor(time + phase) / cyclePeriod)) - cyclePeriod) / twilightPeriod))
- D = 1 - L

Functions
- function_4_cE4_degr(cCOP1d, cCOP1n, cE3n, cE4, cLUX, def, m10, m35, m9, p21, p25, p26) = (m35 * cE4 + p25 * cE4 * cE3n - p21 * p25 * cE4 * cE3n / (p26 * cLUX + p21 + m9 * cCOP1d + m10 * cCOP1n)) / def
- function_4_cE3_m_trscr(cL, def, e, g16, n3) = n3 * g16^e / (cL^e + g16^e) / def
- function_4_cE3_m_degr(cE3_m, def, m26) = m26 * cE3_m / def
- function_4_cE3_trsl(cE3_m, def, p16) = p16 * cE3_m / def
- function_4_cE3_degr(cCOP1c, cE3, def, m9) = m9 * cE3 * cCOP1c / def
- function_4_cE3n_degr(cCOP1d, cCOP1n, cE3n, cE4, cG, cLUX, def, m10, m19, m9, p17, p21, p25, p26, p28, p29) = (m10 * cE3n * cCOP1n + m9 * cE3n * cCOP1d + p25 * cE4 * cE3n - p21 * p25 * cE4 * cE3n / (p26 * cLUX + p21 + m9 * cCOP1d + m10 * cCOP1n) + p17 * cE3n * p28 * cG / (p29 + m19 + p17 * cE3n)) / def
- function_4_cE3n_import(cE3, cE3n, def, p19, p20) = (p19 * cE3 - p20 * cE3n) / def
- function_4_cLUX_m_trscr(cEC, cL, cT, def, e, g2, g6, n13, parameter_3, parameter_7) = parameter_3^parameter_7 / (parameter_3^parameter_7 + cT^parameter_7) * n13 * g2 / (cEC + g2) * g6^e / (cL^e + g6^e) / def
- function_4_cLUX_m_degr(cLUX_m, def, m34) = m34 * cLUX_m / def
- function_4_cLUX_trsl(cLUX_m, def, p27) = p27 * cLUX_m / def
- function_4_cLUX_degr_1(cCOP1d, cCOP1n, cE3n, cE4, cLUX, def, m10, m36, m9, p21, p25, p26) = (m36 * cLUX + p26 * cLUX * p25 * cE4 * cE3n / (p26 * cLUX + p21 + m9 * cCOP1d + m10 * cCOP1n)) / def
- function_4_cCOP1c_trsl(def, n5) = n5 / def
- function_4_cCOP1c_degr(L, cCOP1c, m27, p15) = m27 * cCOP1c * (1 + p15 * L)
- function_4_cCOP1n_import(cCOP1c, def, p6) = p6 * cCOP1c / def
- function_4_cL_m_trscr(L, a, cNI, cP, cP7, cP9, cT, g1, n1, q1) = L * q1 * cP + n1 * g1^a / ((cP9 + cP7 + cNI + cT)^a + g1^a)
- function_4_cL_m_degr(L, cL_m, m1, m2) = (m2 + (m1 - m2) * L) * cL_m
- function_4_cL_trsl(L, cL_m, p1, p2) = cL_m * (p1 * L + p2)
- function_4_cL_degr(c, cL, def, g3, m3, p3) = (m3 * cL + p3 * cL^c / (cL^c + g3^c)) / def
- function_4_cL_modif(c, cL, def, g3, p3) = p3 * cL^c / (cL^c + g3^c) / def
- function_4_cLm_degr(cLm, def, m4) = m4 * cLm / def
- function_4_cP_trsl(L, cP, p7) = p7 * (1 - L) * (1 - cP)
- function_4_cP_degr(L, cP, m11) = m11 * cP * L
- function_4_cP9_m_trscr_1(L, cEC, cL, cP, cT, e, g8, g9, n4, n7, parameter_2, parameter_7, q3) = parameter_2^parameter_7 / (parameter_2^parameter_7 + cT^parameter_7) * (L * q3 * cP + (n4 + n7 * cL^e / (cL^e + g9^e)) * g8 / (cEC + g8))
- function_4_cP9_m_degr(cP9_m, def, m12) = m12 * cP9_m / def
- function_4_cP9_trsl(cP9_m, def, p8) = p8 * cP9_m / def
- function_4_cP9_degr(L, cP9, m13, m22) = (m13 + m22 * (1 - L)) * cP9
- function_4_cP7_m_trscr_1(cL, cLm, cP9, cT, def, e, f, g10, g11, n8, n9, parameter_6, parameter_7) = parameter_6^parameter_7 / (parameter_6^parameter_7 + cT^parameter_7) * (n8 * (cLm + cL)^e / ((cLm + cL)^e + g10^e) + n9 * cP9^f / (cP9^f + g11^f)) / def
- function_4_cP7_m_degr(cP7_m, def, m14) = m14 * cP7_m / def
- function_4_cP7_trsl(cP7_m, def, p9) = p9 * cP7_m / def
- function_4_cP7_degr(L, cP7, m15, m23) = (m15 + m23 * (1 - L)) * cP7
- function_4_cNI_m_trscr_1(b, cLm, cP7, cT, def, e, g12, g13, n10, n11, parameter_12, parameter_7) = parameter_12^parameter_7 / (parameter_12^parameter_7 + cT^parameter_7) * (n10 * cLm^e / (cLm^e + g12^e) + n11 * cP7^b / (cP7^b + g13^b)) / def
- function_4_cNI_m_degr(cNI_m, def, m16) = m16 * cNI_m / def
- function_4_cNI_trsl(cNI_m, def, p10) = p10 * cNI_m / def
- function_4_cNI_degr(L, cNI, m17, m24) = (m17 + m24 * (1 - L)) * cNI
- function_4_cT_m_trscr(cEC, cL, def, e, g4, g5, n2, parameter_11, parameter_14, species_3) = n2 / (1 + (cL / (g5 * (1 + (species_3 / parameter_14)^parameter_11)))^e) * g4 / (cEC + g4) / def
- function_4_cT_m_degr(cT_m, def, m5) = m5 * cT_m / def
- function_4_cT_trsl(cT_m, def, p4) = p4 * cT_m / def
- function_4_cT_degr(L, cT, cZG, cZTL, m6, m7, m8, p5) = (m6 + m7 * (1 - L)) * cT * (p5 * cZTL + cZG) + m8 * cT
- function_4_cE4_m_trscr_1(cEC, cL, cT, def, e, g6, parameter_4, parameter_5, parameter_7, parameter_8) = parameter_5^parameter_7 / (parameter_5^parameter_7 + cT^parameter_7) * parameter_8 * parameter_4 / (cEC + parameter_4) * g6^e / (cL^e + g6^e) / def
- function_4_cE4_m_degr(cE4_m, def, m34) = m34 * cE4_m / def
- function_4_cE4_trsl(cE4_m, def, p23) = p23 * cE4_m / def
- function_4_cs_act_1(L, def, parameter_10, parameter_15, parameter_21, parameter_25, species_3, species_4) = (parameter_25 + parameter_21 * L) * (1 - species_4) * parameter_15^parameter_10 / (parameter_15^parameter_10 + species_3^parameter_10) / def
- function_4_cs_degr_1(def, m29, species_4) = m29 * species_4 / def
- function_4_cCOP1n_degr(L, cCOP1n, m27, p15) = m27 * cCOP1n * (1 + p15 * L)
- function_4_cCOP1d_degr(L, cCOP1d, m31, m33) = m31 * (1 + m33 * (1 - L)) * cCOP1d
- function_4_cCOP1d_activ(L, cCOP1n, cP, n14, n6) = n6 * L * cP * cCOP1n + n14 * cCOP1n
- function_4_cG_m_trscr_1(L, cEC, cL, cP, cT, e, g14, g15, n12, parameter_1, parameter_7, q2) = parameter_1^parameter_7 / (parameter_1^parameter_7 + cT^parameter_7) * (L * q2 * cP + n12 * g14 / (cEC + g14) * g15^e / (cL^e + g15^e))
- function_4_cG_m_degr(cG_m, def, m18) = m18 * cG_m / def
- function_4_cG_trsl(cG_m, def, p11) = p11 * cG_m / def
- function_4_cG_degr_1(cE3n, cG, def, m19, p17, p28, p29) = (m19 * cG + p28 * cG - p29 * p28 * cG / (p29 + m19 + p17 * cE3n)) / def
- function_4_cG_cZTL_assoc(L, cG, cZG, cZTL, p12, p13) = p12 * L * cZTL * cG - p13 * (1 - L) * cZG
- function_4_cZTL_trsl(def, p14) = p14 / def
- function_4_cZTL_degr(cZTL, def, m20) = m20 * cZTL / def
- function_4_cZG_degr(cZG, def, m21) = m21 * cZG / def
- function_4_cG_cE3_assoc(cE3, cG, def, p17) = p17 * cE3 * cG / def
- function_4_cEG_degr_1(cCOP1c, cCOP1d, cCOP1n, cE3n, cEG, cG, def, m10, m19, m9, p17, p18, p28, p29, parameter_26) = (m10 * cEG * cCOP1c + p18 * cEG - parameter_26 * (p18 * cEG + p17 * cE3n * p28 * cG / (p29 + m19 + p17 * cE3n)) / (m10 * cCOP1n + m9 * cCOP1d + parameter_26)) / def
- function_4_cEC_form(cCOP1d, cCOP1n, cE3n, cE4, cLUX, def, m10, m9, p21, p25, p26) = p26 * cLUX * p25 * cE4 * cE3n / (p26 * cLUX + p21 + m9 * cCOP1d + m10 * cCOP1n) / def
- function_4_cEC_degr(L, cCOP1d, cCOP1n, cE3n, cEC, cEG, cG, d, g7, m10, m19, m32, m9, p17, p18, p24, p28, p29, parameter_26) = m10 * cCOP1n * cEC + m9 * cCOP1d * cEC + m32 * cEC * (1 + p24 * L * (p28 * cG / (p29 + m19 + p17 * cE3n) + (p18 * cEG + p17 * cE3n * p28 * cG / (p29 + m19 + p17 * cE3n)) / (m10 * cCOP1n + m9 * cCOP1d + parameter_26))^d / ((p28 * cG / (p29 + m19 + p17 * cE3n) + (p18 * cEG + p17 * cE3n * p28 * cG / (p29 + m19 + p17 * cE3n)) / (m10 * cCOP1n + m9 * cCOP1d + parameter_26))^d + g7^d))
- function_4_cABAR_m_trscr_1(cL, cT, def, e, parameter_13, parameter_17, parameter_24, parameter_7) = parameter_13^parameter_7 / (parameter_13^parameter_7 + cT^parameter_7) * parameter_24 * cL^e / (cL^e + parameter_17^e) / def
- function_4_cABAR_m_degr(def, m37, species_1) = m37 * species_1 / def
- function_4_cPP2C_act_1(def, parameter_16, parameter_18, parameter_28, parameter_29, parameter_9, species_1) = parameter_28 * parameter_16^parameter_9 / ((0.5 * (parameter_29 + species_1 + parameter_18 - ((parameter_29 + species_1 + parameter_18)^2 - 4 * parameter_29 * species_1)^(1 / 2)))^parameter_9 + parameter_16^parameter_9) / def
- function_4_cPP2C_degr_1(def, parameter_20, species_2) = parameter_20 * species_2 / def
- function_4_cSnRK2_degr(def, m30, species_2, species_3) = m30 * species_3 * species_2 / def
- function_4_cSnRK2_act_1(def, parameter_27) = parameter_27 / def

Parameters
n1 = 2.6; n2 = 0.35; n3 = 0.29; n4 = 0.04; n5 = 0.4; n6 = 20; n7 = 0.1; n8 = 0.5; n9 = 0.6; n10 = 0.3; n11 = 0.6; n12 = 9
n13 = 2; n14 = 0.1; g1 = 0.1; g2 = 0.01; g3 = 0.6; g4 = 0.006; g5 = 0.2; g6 = 0.3; g7 = 1; g8 = 0.04; g9 = 0.3; g10 = 0.5
g11 = 0.7; g12 = 0.1; g13 = 1; g14 = 0.02; g15 = 0.4; g16 = 0.3; m1 = 0.54; m2 = 0.24; m3 = 0.2; m4 = 0.2; m5 = 0.3; m6 = 0.2
m7 = 0.1; m8 = 0.5; m9 = 0.2; m10 = 0.1; m11 = 1; m12 = 1; m13 = 0.32; m14 = 0.4; m15 = 0.7; m16 = 0.5; m17 = 0.5; m18 = 3.4
m19 = 0.9; m20 = 0.6; m21 = 0.08; m22 = 0.1; m23 = 0.5; m24 = 0.5; m25 = 0.9; m26 = 0.5; m27 = 0.1; m28 = 28; m29 = 0.3; m30 = 1
m31 = 0.1; m32 = 0.2; m33 = 13; m34 = 0.6; m35 = 0.3; m36 = 0.3; m37 = 0.4; a = 2; b = 2; c = 2; d = 2; e = 2
f = 2; p1 = 0.13; p2 = 0.27; p3 = 0.1; p4 = 0.5; p5 = 1; p6 = 0.2; p7 = 0.3; p8 = 0.6; p9 = 0.8; p10 = 0.54; p11 = 0.5
p12 = 10; p13 = 0.1; p14 = 0.14; p15 = 2; p16 = 0.62; p17 = 17; p18 = 4; p19 = 1; p20 = 0.1; p21 = 1; p22 = 0.5; p23 = 0.37
p24 = 11; p25 = 2; p26 = 0.3; p27 = 0.8; p28 = 2; p29 = 0.1; p30 = 0.9; q1 = 1; q2 = 1.56; q3 = 3; lightOffset = 0; cyclePeriod = 24
lightAmplitude = 1; phase = 0; twilightPeriod = 0.05; photoPeriod = 12; parameter_1 (g17) = 0.6; parameter_2 (g18) = 0.4; parameter_3 (g19) = 0.4; parameter_4 (g20) = 0.03; parameter_5 (g21) = 0.4; parameter_6 (g22) = 0.1; parameter_7 (g) = 2; parameter_8 (n15) = 2
parameter_9 (h) = 2; parameter_10 (i) = 2; parameter_11 (j) = 2; parameter_12 (g23) = 0.6; parameter_13 (g24) = 0.3; parameter_14 (g25) = 0.5; parameter_15 (g26) = 0.3; parameter_16 (g27) = 0.2; parameter_17 (g28) = 0.1; parameter_18 (g29) = 1; parameter_19 (m38) = 0.3; parameter_20 (m39) = 0.2
parameter_21 (n18) = 0.5; parameter_22 (n16) = 0; parameter_23 (quantity) = 0; parameter_24 (n17) = 0.5; parameter_25 (n19) = 0.2; parameter_26 (p31) = 0.1; parameter_27 (p32) = 0.1; parameter_28 (p33) = 0.2; parameter_29 (A0) = 1